Molecular determinants of mitochondrial quality-control networks
Mitochondrial quality control and neurological disease: an emerging           connection. Inês Pimenta de Castro, et al. Expert Rev Mol Med. 2010 Apr;12:e12. PMC2871738, F2

Molecular determinants of mitochondrial quality-control networks. Mitochondria are dynamic organelles that are continuously remodelled by fusion and fission events. Fusion requires the joining of both the inner and outer mitochondrial membranes of two mitochondria. Mitofusin 1 (MFN1) and mitofusin 2 (MFN2) carry out the initial joining of the outer membrane fusion, whereas OPA1 mediates the fusion of the inner membrane. Mitochondrial fission is mediated by DRP1 and FIS1; DRP1 oligomerizes into 8–12 subunit chains and is recruited to mitochondria via the adaptor FIS1. This recruitment allows the full oligomerisation of DRP1 into spiral chains that wrap around the mitochondria and, by constriction, causes mitochondrial fission. In this figure, fission is shown as a means to selectively eliminate damaged mitochondrial components by packing them in one of the fission products, and it has been proposed to involve the asymmetrical segregation of OPA1 (Ref. ). In this context, fission produces metabolically different daughter units that may either maintain (red) or lose (grey) an intact membrane potential. Depolarised mitochondria are targeted to degradation by autophagy (mitophagy) through a mechanism that is still poorly defined. Here, we illustrate two possibilities: (1) the presence of proteins associated with mitochondrial membranes, such as the mammalian BNIP3L/NIX (Ref. , ), and the yeast proteins Uth1p (Ref. ) and Aup1 (Ref. ), which are involved in the direct entrapment of mitochondria by autophagosomes; (2) the activity of E3 ligases, such as LISTERIN (Ref. ), MULAN (Ref. ) and Parkin (Refs , ), which might regulate the conjugation of monoubiquitin (Ub) or polyubiquitin chains to an exposed mitochondrial protein, thereby targeting the organelle to autophagic degradation. p62 and NBR1 are autophagic receptors that bind both Ub and ATG8/LC3 on the phagophore (Ref. ), which might constitute the mechanistic link between mitochondrial ubiquitylation and mitophagy. The mTOR signalling pathway acts as a major positive modulator of mitochondrial metabolism and biogenesis. We propose that the inhibition of mTORC1 upon mitochondrial damage caused by loss of ATP and consequential activation of AMPK, might be crucial to ensure an enhancement of the autophagic degradation of defective mitochondria. Abbreviations: AMPK, AMP-activated protein kinase; Aup1p, yeast mitochondrial protein phosphatase homologue; BNIP3L/NIX, BCL2/adenovirus E1B 19 kDa protein-interacting protein 3-like; LC3, light chain 3 protein; LKB1, serine/threonine-protein kinase 11; mTOR, mammalian target of rapamycin; mTORC1, mTOR complex 1; NBR1, next to BRCA1 gene 1 protein; OM, outer membrane; OPA1, optic atrophy 1; Uth1p, yeast outer mitochondrial membrane protein.

Candidate Homo sapiens genes, from OCR of the figure and alias matching: MEN1, MFN2, AUP1, FIS1, GABARAP, NBR1, OPA1
